Pathway figure: Retinaldehyde Dehydrogenase Inhibition-Related Adverse Outcome Pathway: Potential Risk of Retinoic Acid Synthesis Inhibition during Embryogenesis
Paper: Retinaldehyde Dehydrogenase Inhibition-Related Adverse Outcome Pathway: Potential Risk of Retinoic Acid Synthesis Inhibition during Embryogenesis. Kichul Cho, et al. Toxins (Basel). 2021 Nov;13(11):739. PMC8623920, F3

Caption: Schematic diagram of mammalian eye development. Eye development in vertebrates occurs in the neural ectoderm origin, surface ectoderm, and neural crest-derived periocular mesenchyme of embryonic cell. Mammalian eye development starts with formation of the wall of the forebrain on either side of the optic grooves. The optic grooves gradually deepen as the neural folds become elevated, and the neural tube is closed by surface ectoderm. The optic grooves extend to the near ectoderm to form early lens placode by thickening of the adjacent area. During the interaction of optic vesicles with the ectoderm, the generated lens placode invaginates to form the lens pit, and optic vesicles invaginate to form the double-layered optic cup. Lens vesicles are generated from the lens pit and are surrounded by the double-layered optic cup; finally, the generated lens vesicle becomes the fetal lens and mature lens after the development of primary lens fibers, secondary lens fibers, lens suture, and lens nucleus.
